SEED subsystem: CBSS-218491.3.peg.427

Functional roles, each with the reactions it catalyses.

(3R)-hydroxymyristoyl-[acyl carrier protein] dehydratase (EC 4.2.1.-)
  rxn05329: (R)-3-Hydroxybutanoyl-[acyl-carrier protein] <=> H2O + But-2-enoyl-[acyl-carrier protein]
  rxn05330: D-3-Hydroxyhexanoyl-[acp] <=> H2O + (2E)-Hexenoyl-[acp]
  rxn05331: D-3-Hydroxydodecanoyl-[acp] <=> H2O + (2E)-Dodecenoyl-[acp]
  rxn05332: 2 H+ + R-3-hydroxypalmitoyl-acyl-carrierprotein- <=> H2O + (2E)-Hexadecenoyl-[acp]
  rxn05333: (R)-3-Hydroxydecanoyl-[acyl-carrier protein] <=> H2O + H+ + (2E)-Decenoyl-[acp]
  rxn05334: (R)-3-Hydroxyoctanoyl-[acyl-carrier protein] <=> H2O + (2E)-Octenoyl-[acp]
  rxn05335: HMA <=> H2O + (2E)-Tetradecenoyl-[acp]
  rxn05361: 4-methyl-3-hydroxy-hexanoyl-ACP <=> H2O + 4-methyl-trans-hex-2-enoyl-ACP
  rxn05365: 6-methyl-3-hydroxy-octanoyl-ACP <=> H2O + 6-methyl-trans-oct-2-enoyl-ACP
  rxn05369: 8-methyl-3-hydroxy-decanoyl-ACP <=> H2O + 8-methyl-trans-dec-2-enoyl-ACP
  rxn05373: 10-methyl-3-hydroxy-dodecanoyl-ACP <=> H2O + 10-methyl-trans-dodec-2-enoyl-ACP
  rxn05377: 12-methyl-3-hydroxy-tetra-decanoyl-ACP <=> H2O + 12-methyl-trans-tetra-dec-2-enoyl-ACP
  rxn05381: 14-methyl-3-hydroxy-hexa-decanoyl-ACP <=> H2O + 14-methyl-trans-hexa-dec-2-enoyl-ACP
  rxn05386: 5-methyl-3-hydroxy-hexanoyl-ACP <=> H2O + 5-methyl-trans-hex-2-enoyl-ACP
  rxn05390: 7-methyl-3-hydroxy-octanoyl-ACP <=> H2O + 7-methyl-trans-oct-2-enoyl-ACP
  rxn05394: 9-methyl-3-hydroxy-decanoyl-ACP <=> H2O + 9-methyl-trans-dec-2-enoyl-ACP
  rxn05398: 11-methyl-3-hydroxy-dodecanoyl-ACP <=> H2O + 11-methyl-trans-dodec-2-enoyl-ACP
  rxn05402: 13-methyl-3-hydroxy-tetra-decanoyl-ACP <=> H2O + 13-methyl-trans-tetra-dec-2-enoyl-ACP
  rxn05406: 15-methyl-3-hydroxy-hexa-decanoyl-ACP <=> H2O + 15-methyl-trans-hexa-dec-2-enoyl-ACP
  rxn05411: 4-methyl-3-hydroxy-pentanoyl-ACP <=> H2O + 4-methyl-trans-pent-2-enoyl-ACP
  rxn05415: 6-methyl-3-hydroxy-heptanoyl-ACP <=> H2O + 6-methyl-trans-hept-2-enoyl-ACP
  rxn05419: 8-methyl-3-hydroxy-nonanoyl-ACP <=> H2O + 8-methyl-trans-non-2-enoyl-ACP
  rxn05423: 10-methyl-3-hydroxy-undecanoyl-ACP <=> H2O + 10-methyl-trans-undec-2-enoyl-ACP
  rxn05427: 12-methyl-3-hydroxy-tridecanoyl-ACP <=> H2O + 12-methyl-trans-tridec-2-enoyl-ACP
  rxn05431: 14-methyl-3-hydroxy-pentadecanoyl-ACP <=> H2O + 14-methyl-trans-pentadec-2-enoyl-ACP
  rxn05462: 3-Hydroxyoctodecanoyl-ACP <=> H2O + trans-Octodec-2-enoyl-ACP
3-oxoacyl-[acyl-carrier-protein] synthase, KASII (EC 2.3.1.41)
  rxn05343: Octanoyl-ACP + Malonyl-acyl-carrierprotein- <=> CO2 + 3-oxodecanoyl-acp + ACP
  rxn05344: Myristoyl-ACP + Malonyl-acyl-carrierprotein- <=> CO2 + 3-oxohexadecanoyl-acp + ACP
  rxn05345: Dodecanoyl-ACP + Malonyl-acyl-carrierprotein- <=> CO2 + 3-oxotetradecanoyl-acp + ACP
  rxn05346: Butyryl-ACP + Malonyl-acyl-carrierprotein- <=> CO2 + 3-Oxohexanoyl-[acp] + ACP
  rxn05347: Malonyl-acyl-carrierprotein- + Acetyl-ACP <=> CO2 + Acetoacetyl-ACP + ACP
  rxn05348: Decanoyl-ACP + Malonyl-acyl-carrierprotein- <=> CO2 + 3-oxododecanoyl-acp + ACP
  rxn05349: Acetyl-CoA + ACP <=> CoA + Acetyl-ACP
  rxn05350: H+ + Hexanoyl-ACP + Malonyl-acyl-carrierprotein- <=> CO2 + 3-oxooctanoyl-acp + ACP
  rxn05359: Malonyl-acyl-carrierprotein- + 2-methylbutyryl-ACP <=> CO2 + ACP + 4-methyl-3-oxo-hexanoyl-ACP
  rxn05363: Malonyl-acyl-carrierprotein- + 4-methyl-hexanoyl-ACP <=> CO2 + ACP + 6-methyl-3-oxo-octanoyl-ACP
  rxn05367: Malonyl-acyl-carrierprotein- + 6-methyl-octanoyl-ACP <=> CO2 + ACP + 8-methyl-3-oxo-decanoyl-ACP
  rxn05371: Malonyl-acyl-carrierprotein- + 8-methyl-decanoyl-ACP <=> CO2 + ACP + 10-methyl-3-oxo-dodecanoyl-ACP
  rxn05375: Malonyl-acyl-carrierprotein- + 10-methyl-dodecanoyl-ACP <=> CO2 + ACP + 12-methyl-3-oxo-tetra-decanoyl-ACP
  rxn05379: Malonyl-acyl-carrierprotein- + 12-methyl-tetra-decanoyl-ACP <=> CO2 + ACP + 14-methyl-3-oxo-hexa-decanoyl-ACP
  rxn05384: Malonyl-acyl-carrierprotein- + isovaleryl-ACP <=> CO2 + ACP + 5-methyl-3-oxo-hexanoyl-ACP
  rxn05388: Malonyl-acyl-carrierprotein- + 5-methyl-hexanoyl-ACP <=> CO2 + ACP + 7-methyl-3-oxo-octanoyl-ACP
  rxn05392: Malonyl-acyl-carrierprotein- + 7-methyl-octanoyl-ACP <=> CO2 + ACP + 9-methyl-3-oxo-decanoyl-ACP
  rxn05396: Malonyl-acyl-carrierprotein- + 9-methyl-decanoyl-ACP <=> CO2 + ACP + 11-methyl-3-oxo-dodecanoyl-ACP
  rxn05400: Malonyl-acyl-carrierprotein- + 11-methyl-dodecanoyl-ACP <=> CO2 + ACP + 13-methyl-3-oxo-tetra-decanoyl-ACP
  rxn05404: Malonyl-acyl-carrierprotein- + 13-methyl-tetra-decanoyl-ACP <=> CO2 + ACP + 15-methyl-3-oxo-hexa-decanoyl-ACP
  rxn05409: Malonyl-acyl-carrierprotein- + isobutyryl-ACP <=> CO2 + ACP + 4-methyl-3-oxo-pentanoyl-ACP
  rxn05413: Malonyl-acyl-carrierprotein- + 4-methyl-pentanoyl-ACP <=> CO2 + ACP + 6-methyl-3-oxo-heptanoyl-ACP
  rxn05417: Malonyl-acyl-carrierprotein- + 6-methyl-heptanoyl-ACP <=> CO2 + ACP + 8-methyl-3-oxo-nonanoyl-ACP
  rxn05421: Malonyl-acyl-carrierprotein- + 8-methyl-nonanoyl-ACP <=> CO2 + ACP + 10-methyl-3-oxo-undecanoyl-ACP
  rxn05425: Malonyl-acyl-carrierprotein- + 10-methyl-undecanoyl-ACP <=> CO2 + ACP + 12-methyl-3-oxo-tridecanoyl-ACP
  rxn05429: Malonyl-acyl-carrierprotein- + 12-methyl-tridecanoyl-ACP <=> CO2 + ACP + 14-methyl-3-oxo-pentadecanoyl-ACP
  rxn05460: hexadecanoyl-acp + Malonyl-acyl-carrierprotein- <=> CO2 + ACP + 3-Oxooctodecanoyl-ACP

Class: Clustering-based subsystems > Fatty acid metabolic cluster